MNXR165398: diacylglycerol kinase (ATP)

Reaction: a 1,2-diacyl-sn-glycerol (MNXM1108364) + ATP (MNXM3) = a 1,2-diacyl-sn-glycero-3-phosphate (MNXM1364417) + H(+) (MNXM1) + ADP (MNXM40333)
Mass and charge balanced.
EC numbers: 2.7.1.107 (diacylglycerol kinase (ATP))

The same reaction in each source database:
- Rhea 10272: a 1,2-diacyl-sn-glycerol + ATP = a 1,2-diacyl-sn-glycero-3-phosphate + ADP + H(+)
